1,4-beta-D-glucan glucohydrolase
KEGG reaction R02887

Equation
Cellodextrin + (n-2) H2O <=> (n-2) D-Glucose + Cellobiose

Compounds
  H2O (C00001, H2O)
  D-Glucose (C00031, C6H12O6)
  Cellobiose (C00185, C12H22O11)
  Cellodextrin (C01898, H2O(C6H10O5)n)

Pathways
  Starch and sucrose metabolism (map00500)
  Metabolic pathways (map01100)

Enzymes
  beta-glucosidase (EC 3.2.1.21)
  glucan 1,4-beta-glucosidase (EC 3.2.1.74)

Orthologs
  beta-glucosidase (K01188): Arabidopsis BGLU11, BGLU40, BGLU1, BGLU4, BGLU5, BGLU6, BGLU21, BGLU22, ATA27, BGLU14, BGLU33, BGLU15, BGLU28, BGLU29, BGLU17, PEN2, BGLU25, PYK10, BGLU19, AT3G47050, BGLU27, BGLU16, DIN2, BGLU7, BGLU8, BGLU3, BGLU9, BGLU10, BGLU2, BGLU31, BGLU32, BGLU24, BGLU42, BGLU12, BGLU13, BGLU41
  beta-glucosidase (bglX, K05349): Arabidopsis AT3G47000, AT3G47010, AT3G47040, AT5G04885, AT5G20940, AT5G20950; E. coli bglX
  beta-glucosidase (bglB, K05350): human GBA3; Arabidopsis BGLU45, BGLU46, BGLU43, BGLU44, BGLU47

Comment
  Same as: R06077
